Curated chemical-gene interactions, Comparative Toxicogenomics Database
Organism: Rattus norvegicus

Interactions in context:
- 2-(4-morpholinyl)-8-phenyl-4H-1-benzopyran-4-one inhibits the reaction [the compound inhibits the reaction [Particulate Matter results in decreased phosphorylation of AKT1 protein]] (PMID 36898572)
- the compound inhibits the reaction [Particulate Matter results in decreased phosphorylation of AKT1 protein] (PMID 36898572)
- 2-(4-morpholinyl)-8-phenyl-4H-1-benzopyran-4-one inhibits the reaction [the compound inhibits the reaction [Particulate Matter results in increased cleavage of CASP1 protein]] (PMID 36898572)
- Nigericin inhibits the reaction [the compound inhibits the reaction [Particulate Matter results in increased cleavage of CASP1 protein]] (PMID 36898572)
- the compound inhibits the reaction [Particulate Matter results in increased cleavage of CASP1 protein] (PMID 36898572)
- 2-(4-morpholinyl)-8-phenyl-4H-1-benzopyran-4-one inhibits the reaction [the compound inhibits the reaction [Particulate Matter results in increased cleavage of GSDMD protein]] (PMID 36898572)
- Nigericin inhibits the reaction [the compound inhibits the reaction [Particulate Matter results in increased cleavage of GSDMD protein]] (PMID 36898572)
- the compound inhibits the reaction [Particulate Matter results in increased cleavage of GSDMD protein] (PMID 36898572)
- 2-(4-morpholinyl)-8-phenyl-4H-1-benzopyran-4-one inhibits the reaction [the compound inhibits the reaction [Particulate Matter results in increased expression of IL1B protein]] (PMID 36898572)
- the compound inhibits the reaction [Particulate Matter results in increased expression of IL1B protein] (PMID 36898572)
- the compound inhibits the reaction [Particulate Matter results in increased activity of MPO protein] (PMID 36898572)
- 2-(4-morpholinyl)-8-phenyl-4H-1-benzopyran-4-one inhibits the reaction [the compound inhibits the reaction [Particulate Matter results in increased expression of NLRP3 protein]] (PMID 36898572)
- Nigericin inhibits the reaction [the compound inhibits the reaction [Particulate Matter results in increased expression of NLRP3 protein]] (PMID 36898572)
- the compound inhibits the reaction [Particulate Matter results in increased expression of NLRP3 protein] (PMID 36898572)
- 2-(4-morpholinyl)-8-phenyl-4H-1-benzopyran-4-one inhibits the reaction [the compound inhibits the reaction [Particulate Matter results in increased expression of PYCARD protein]] (PMID 36898572)
- Nigericin inhibits the reaction [the compound inhibits the reaction [Particulate Matter results in increased expression of PYCARD protein]] (PMID 36898572)
- the compound inhibits the reaction [Particulate Matter results in increased expression of PYCARD protein] (PMID 36898572)
- the compound inhibits the reaction [Particulate Matter results in increased expression of TNF protein] (PMID 36898572)

Effects on cell and tissue processes:
- the compound inhibits the reaction [[Particulate Matter results in increased leukocyte migration involved in inflammatory response] which results in increased neutrophil migration], in Lung (PMID 36898572)
- 2-(4-morpholinyl)-8-phenyl-4H-1-benzopyran-4-one inhibits the reaction [the compound inhibits the reaction [Particulate Matter results in decreased membrane organization]], in Lung, Macrophages, Cell Membrane (PMID 36898572)
- the compound inhibits the reaction [Particulate Matter results in decreased membrane organization], in Lung, Macrophages, Cell Membrane (PMID 36898572)
- 2-(4-morpholinyl)-8-phenyl-4H-1-benzopyran-4-one inhibits the reaction [the compound inhibits the reaction [Particulate Matter results in decreased mitochondrion organization]], in Lung, Macrophages, Mitochondria (PMID 36898572)
- the compound inhibits the reaction [Particulate Matter results in decreased mitochondrion organization], in Lung, Macrophages, Mitochondria (PMID 36898572)
- Nigericin inhibits the reaction [the compound inhibits the reaction [[Particulate Matter results in increased NLRP3 inflammasome complex assembly] which results in increased cleavage of CASP1 protein]], in Lung (PMID 36898572)
- Nigericin inhibits the reaction [the compound inhibits the reaction [[Particulate Matter results in increased NLRP3 inflammasome complex assembly] which results in increased cleavage of GSDMD protein]], in Lung (PMID 36898572)
- Nigericin inhibits the reaction [the compound inhibits the reaction [[Particulate Matter results in increased NLRP3 inflammasome complex assembly] which results in increased expression of and results in increased cleavage of IL1B protein]], in Lung (PMID 36898572)
- Nigericin inhibits the reaction [the compound inhibits the reaction [[Particulate Matter results in increased NLRP3 inflammasome complex assembly] which results in increased expression of NLRP3 protein]], in Lung (PMID 36898572)
- Nigericin inhibits the reaction [the compound inhibits the reaction [[Particulate Matter results in increased NLRP3 inflammasome complex assembly] which results in increased expression of PYCARD protein]], in Lung (PMID 36898572)
- the compound inhibits the reaction [[Particulate Matter results in increased NLRP3 inflammasome complex assembly] which results in increased cleavage of CASP1 protein], in Lung (PMID 36898572)
- the compound inhibits the reaction [[Particulate Matter results in increased NLRP3 inflammasome complex assembly] which results in increased cleavage of GSDMD protein], in Lung (PMID 36898572)
- the compound inhibits the reaction [[Particulate Matter results in increased NLRP3 inflammasome complex assembly] which results in increased expression of and results in increased cleavage of IL1B protein], in Lung (PMID 36898572)
- the compound inhibits the reaction [[Particulate Matter results in increased NLRP3 inflammasome complex assembly] which results in increased expression of NLRP3 protein], in Lung (PMID 36898572)
- the compound inhibits the reaction [[Particulate Matter results in increased NLRP3 inflammasome complex assembly] which results in increased expression of PYCARD protein], in Lung (PMID 36898572)
- the compound inhibits the reaction [[Particulate Matter results in increased pyroptosis] which results in increased cleavage of GSDMD protein], in Lung (PMID 36898572)
- the compound inhibits the reaction [[Particulate Matter results in increased pyroptosis] which results in increased expression of and results in increased cleavage of IL1B protein], in Lung (PMID 36898572)
- the compound inhibits the reaction [[Particulate Matter results in increased pyroptosis] which results in increased expression of NLRP3 protein], in Lung (PMID 36898572)

Compound: peiminine (MeSH C047331)
